MNXR199989: reaction in the MetaNetX namespace

Reaction: quinolinone B + NADP(+) + H2O = Quinolinone A + H(+) + O2 + NADPH
Mass and charge balanced.
Compounds:
- quinolinone B (MNXM1374162; chebi:182576), C17H17NO5, charge 0, SMILES COC1=CC=C([C@@]2(O)C3=C(C=CC=C3O)NC(=O)[C@@H]2OC)C=C1
- NADP(+) (MNXM5; chebi:58349), C21H25N7O17P3, charge -3, SMILES NC(=O)C1=CC=C[N+]([C@@H]2O[C@H](COP(=O)([O-])OP(=O)([O-])OC[C@H]3O[C@@H](N4C=NC5=C4N=CN=C5N)[C@H](OP(=O)([O-])[O-])[C@@H]3O)[C@@H](O)[C@H]2O)=C1
- H2O (WATER; mnx:WATER), H2O, charge 0, SMILES [H]O[H]
- Quinolinone A (MNXM1385984; chebi:203920), C17H17NO4, charge 0, SMILES COC1=CC=C([C@@]2(O)C3=C(C=CC=C3)NC(=O)[C@@H]2OC)C=C1
- H(+) (MNXM1; mnx:PROTON), H, charge 1, SMILES [H+]
- O2 (MNXM735438; chebi:15379), O2, charge 0, SMILES O=O
- NADPH (MNXM738702; chebi:57783), C21H26N7O17P3, charge -4, SMILES NC(=O)C1=CN([C@@H]2O[C@H](COP(=O)([O-])OP(=O)([O-])OC[C@H]3O[C@@H](N4C=NC5=C4N=CN=C5N)[C@H](OP(=O)([O-])[O-])[C@@H]3O)[C@@H](O)[C@H]2O)C=CC1
EC numbers: 1.14.13

The same reaction in each source database:
- MetaCyc RXN-23347: quinolinone A + dioxygen + NADPH + H+ => quinolinone B + H2O + NADP+
